SNU13 (Homo sapiens): relations recorded in Comparative Toxicogenomics Database
This database curates links between chemicals and genes. Its gene-to-gene pairs are inferred by rule, often only because both genes are linked to the same chemical, so the cited papers may not show a direct effect.

SNU13 has its expression controlled by FGF2 [PMID 37664457].
SNU13 has its state changed by AQP7 [PMID 11972053, 32406909]; AQP9 [PMID 11972053, 19341753, 32406909]; AS3MT [PMID 28537708, 32406909]; CTSL [PMID 23968587, 32406909]; GSTO1 [PMID 16930657, 32406909]; PNP [PMID 12928150, 19248796, 32406909]; SLCO1B1 [PMID 16479312, 32406909].
SNU13 is affected by 1-chloro-2,4-dinitrobenzene; 2,4-dibromophenyl 2,4,6-tribromophenyl ether [PMID 31675489]; 4,4'-sulfonyldiphenol [PMID 34186270]; 5-azacytidine [PMID 20823114]; Arsenic [PMID 18414638]; Arsenic Trioxide [PMID 25419056]; CGP 52608 [PMID 28238834]; FR900359 [PMID 37730182]; Lactic Acid [PMID 30851411]; Selenium [PMID 19244175]; T-2 toxin [PMID 34581912]; Vincristine [PMID 23649840]; Vitamin E [PMID 19244175]; Yessotoxin [PMID 30679557]; acrolein [PMID 32699268]; alpha-pinene [PMID 32699268]; arsenite(3-) [PMID 32406909]; benzo[a]pyrene [PMID 27901495]; bisphenol A [PMID 34186270]; butan-1-ol [PMID 29432896]; cobalt dichloride [PMID 19320972]; decabromodiphenyl ether [PMID 31675489]; disodium selenite [PMID 18175754]; ethyl methanesulfonate [PMID 23649840]; hydralazine [PMID 17183730].
SNU13 is affected by ivermectin [PMID 32959892]; lead(0) [PMID 19921347]; methyl methanesulfonate [PMID 23649840]; ozone [PMID 32699268]; ribonucleotide; torkinib [PMID 30679557]; valproic acid [PMID 17183730, 25979313, 29154799]; volatile organic compound [PMID 32699268].
SNU13 is in a complex with G3BP1; RORA.